Decoding the Ubiquitin-Mediated Pathway of Arthropod Disease Vectors
Decoding the Ubiquitin-Mediated Pathway of Arthropod Disease Vectors. Anthony Choy, et al. PLoS One. 2013;8(10):e78077. PMC3804464, F1

(1) A thiol ester bond between the E1-activating enzyme and ubiquitin is formed during ubiquitin activation. (2) The activated ubiquitin is then transferred to the E2-conjugating enzyme. (3) How ubiquitin is added onto a substrate varies according to the ubiquitin ligase (E3) category. (3A) RING-type E3 ligases function as a molecular scaffold that position the E2-conjugating enzyme with the substrate. (3B) HECT-type E3 ligases form an intermediary complex with ubiquitin leading to its transfer from the E2-conjugating enzyme to the substrate. (4A) Polyubiquitinated substrates may be targeted for cellular signaling or (4B) proteasomal degradation depending on the ubiquitin linkages (5). De-ubiquitinases (DUBs) recycle ubiquitin completing the cycle.
